Kinetic measurements of one enzymatic reaction
Arabidopsis thaliana: sterol 3beta-glucosyltransferase (EC 2.4.1.173).
  forward direction; rate law Michaelis-Menten; recombinant; pH 8, 37 °C; Km(UDPglucose) 2.5e-05 M, Vmax 1.667e-10 mol s^-1 g^-1, concentration(3beta-Hydroxyandrost-5-en-17-one) 0.0007 M
  forward direction; rate law Michaelis-Menten; recombinant; pH 8, 37 °C; Vmax 1.567e-10 mol s^-1 g^-1, Km(3beta-Hydroxyandrost-5-en-17-one) 4.3e-05 M
Withania somnifera: sterol 3beta-glucosyltransferase (EC 2.4.1.173).
  forward direction; rate law Michaelis-Menten; recombinant; pH 8, 37 °C; Vmax 1.333e-10 mol s^-1 g^-1, concentration(3beta-Hydroxyandrost-5-en-17-one) 0.0007 M, Km(UDPglucose) 8e-06 M
  forward direction; rate law Michaelis-Menten; recombinant; pH 8, 37 °C; Km(3beta-Hydroxyandrost-5-en-17-one) 4e-05 M, Vmax 1.2e-10 mol s^-1 g^-1
Also curated for: Arabidopsis thaliana EC 2.4.1.173 sterol 3beta-glucosyltransferase (PMID 17324374); Withania somnifera EC 2.4.1.173 sterol 3beta-glucosyltransferase (PMID 17324374).

Reaction: UDPglucose + 3beta-Hydroxyandrost-5-en-17-one <-> UDP + Dehydroepiandrosterone 3beta-D-glucoside (SABIO-RK)
MetaNetX Reaction: MNXR144307